Regulon: PflR regulon
Organism: Shewanella woodyi ATCC 51908
Source: RegPrecise 3
Regulator type: Transcription factor
Regulation mode: activator (repressor)
Size: 5 genes in 4 operons
Method: comparative genomics reconstruction; positions are relative to the first gene's start codon
Biological process: Formate metabolism
Effector: Formate
Regulator family: LysR
Regulator locus tag: Swoo_2879
Regulog: PflR - Shewanellaceae

Regulated operons:
- pflB-pflA. Site: TATCAGTTTTAGTGATG at -517 (score 5). Genes: pflB (Swoo_2883): Pyruvate formate-lyase (EC 2.3.1.54); pflA (Swoo_2884): Pyruvate formate-lyase activating enzyme (EC 1.97.1.4).
- focA. Site: TATCAATTATATTGATG at -155 (score 5.8). Genes: focA (Swoo_2880): Formate efflux transporter (TC 2.A.44 family).
- pflR. Site: CATCAATTTAATTGATA at -61 (score 5.7). Genes: pflR (Swoo_2879): Predicted transcriptional regulator for formate metabolism, LysR family.
- pflX. Site: ATTCAAGAATATTGATA at -274 (score 5.2). Genes: pflX (Swoo_2882): hypothetical protein.
